Organism: Mus musculus

Receptors in cell-cell communication lists:
1. Cd200 (OX-2 membrane glycoprotein): listed by ConnectomeDB2025, LIANA mouse consensus; most lists have ligand and receptor the other way round; PMID 12960329

Ligand: Cd200r1
Protein name: Cell surface glycoprotein CD200 receptor 1